MNXR201766: reaction in the MetaNetX namespace

Reaction: PMF (MNXM01) [side 1] + L-alanyl-L-valine (MNXM729886) [side 1] = PMF (MNXM01) [side 2] + L-alanyl-L-valine (MNXM729886) [side 2]
Mass and charge balanced. Transport between compartments.
Compounds:
- PMF (MNXM01; mnx:PMF), H, charge 1, SMILES [H+]
- L-alanyl-L-valine (MNXM729886; chebi:192471), C8H16N2O3, charge 0, SMILES CC(C)[C@H](NC(=O)[C@H](C)[NH3+])C(=O)[O-]

The same reaction in each source database:
- Rhea 72615: L-alanyl-L-valine(out) + H(+)(out) = L-alanyl-L-valine(in) + H(+)(in)
